Type: synthetic organic

Targets:
 (pIC50 8.1; plasmodium falciparum d6; [3H]-hypoxanthine incorporation; PMID 22363211)
 (pIC50 8.3; plasmodium falciparum nf54; [3H]-hypoxanthine incorporation; PMID 22363211)
 (pIC50 7.6; plasmodium falciparum w2; [3H]-hypoxanthine incorporation; PMID 22363211)
 (pIC50 7.7; plasmodium falciparum k1; [3H]-hypoxanthine incorporation; PMID 22363211)
 (pIC50 8.0; plasmodium falciparum tm90c2a; [3H]-hypoxanthine incorporation; PMID 22363211)
 (pIC50 7.5; plasmodium falciparum v1/s; [3H]-hypoxanthine incorporation; PMID 22363211)
 (pIC50 7.8; plasmodium falciparum 7g8; [3H]-hypoxanthine incorporation; PMID 22363211)

Ligand: AQ-13